References for The Cereblon (CRBN) Family (TC 8.A.162)
======================================================

Choi, T.Y., S.H. Lee, Y.J. Kim, J.R. Bae, K.M. Lee, Y. Jo, S.J. Kim, A.R. Lee, S. Choi, L.M. Choi, S. Bang, M.R. Song, J. Chung, K.J. Lee, S.H. Kim, C.S. Park, and S.Y. Choi. (2018). Cereblon Maintains Synaptic and Cognitive Function by Regulating BK Channel. J. Neurosci. 38: 3571-3583.
Heider, M., R. Eichner, J. Stroh, V. Morath, A. Kuisl, J. Zecha, J. Lawatscheck, K. Baek, A.K. Garz, M. Rudelius, F.C. Deuschle, U. Keller, S. Lemeer, M. Verbeek, K.S. Götze, A. Skerra, W.A. Weber, J. Buchner, B.A. Schulman, B. Kuster, V. Fernández-Sáiz, and F. Bassermann. (2021). The IMiD target CRBN determines HSP90 activity toward transmembrane proteins essential in multiple myeloma. Mol. Cell 81: 1170-1186.e10.
Higgins, J.J., J. Hao, B.E. Kosofsky, and A.M. Rajadhyaksha. (2008). Dysregulation of large-conductance Ca2+-activated K+ channel expression in nonsyndromal mental retardation due to a cereblon p.R419X mutation. Neurogenetics 9: 219-223.